Fluphenazine
organism not stated, Comparative Toxicogenomics Database, MeSH D005476

Interactions in context:
- Fluphenazine binds to and results in decreased activity of DRD1 protein (PMID 1833784)
- Fluphenazine binds to and results in decreased activity of DRD2 protein (PMID 1833784)

Effects on cell and tissue processes:
- Fluphenazine inhibits the reaction [AGT protein alternative form results in increased vasoconstriction], in Radial Artery (PMID 18678507)
- Fluphenazine inhibits the reaction [AVP protein results in increased vasoconstriction], in Radial Artery (PMID 18678507)
